LTV1: innate immunity interactions
Curated in InnateDB. Organism: Homo sapiens.

BYSL interacts with LTV1 (physical association). two hybrid, PMID 25416956